Reaction: Ceramide 2 Phytosphingosinen C260 + O2 + NADPH = Ceramide 3 Phytosphingosinen C260OH + NADP(+) + H2O
Not balanced or not checked.
Compounds:
- Ceramide 2 Phytosphingosinen C260 (MNXM2989; biggM:cer2_26)
- O2 (MNXM735438; chebi:15379), O2, charge 0, SMILES O=O
- NADPH (MNXM738702; chebi:57783), C21H26N7O17P3, charge -4, SMILES NC(=O)C1=CN([C@@H]2O[C@H](COP(=O)([O-])OP(=O)([O-])OC[C@H]3O[C@@H](N4C=NC5=C4N=CN=C5N)[C@H](OP(=O)([O-])[O-])[C@@H]3O)[C@@H](O)[C@H]2O)C=CC1
- Ceramide 3 Phytosphingosinen C260OH (MNXM5081; biggM:cer3_26)
- NADP(+) (MNXM5; chebi:58349), C21H25N7O17P3, charge -3, SMILES NC(=O)C1=CC=C[N+]([C@@H]2O[C@H](COP(=O)([O-])OP(=O)([O-])OC[C@H]3O[C@@H](N4C=NC5=C4N=CN=C5N)[C@H](OP(=O)([O-])[O-])[C@@H]3O)[C@@H](O)[C@H]2O)=C1
- H2O (WATER; mnx:WATER), H2O, charge 0, SMILES [H]O[H]

The same reaction in each source database:
- BiGG: H2O H2O + Nicotinamide adenine dinucleotide phosphate + Ceramide 3  Phytosphingosinen C260OH  C44H89NO5 = H+ + Nicotinamide adenine dinucleotide phosphate - reduced + O2 O2 + Ceramide 2  Phytosphingosinen C260  C44H89NO4

Names: Ceramide 3 synthase 26C

Source identifiers: BiGG CERS326
MetaNetX MNXR96643
